# harmaline
Type: natural product

Targets:
Monoamine oxidase A [MAOA] (inhibitor, inhibition; pIC50 7.5; human; PMID 33071056)
Monoamine oxidase A [Maoa] (inhibitor, inhibition; pIC50 7.9; mouse; PMID 7490728)